coumarin 8-geranyltransferase
Rhea reaction RHEA:51860

Enzyme classification: EC 2.5.1.138, coumarin 8-geranyltransferase
Equation: umbelliferone + (2E)-geranyl diphosphate = 8-geranylumbelliferone + diphosphate
Left side:
- umbelliferone: CHEBI:27510; formula C9H6O3, charge 0; SMILES O=c1ccc2ccc(O)cc2o1
- (2E)-geranyl diphosphate [geranyl diphosphate(3−)]: CHEBI:58057; formula C10H17O7P2, charge -3; SMILES CC(C)=CCC/C(C)=C/COP(=O)([O-])OP(=O)([O-])[O-]
Right side:
- 8-geranylumbelliferone: CHEBI:134358; formula C19H22O3, charge 0; SMILES CC(C)=CCC/C(C)=C/Cc1c(O)ccc2ccc(=O)oc12
- diphosphate [diphosphate(3−)]: CHEBI:33019; formula HO7P2, charge -3; SMILES O=P([O-])([O-])OP(=O)([O-])O
Reaction SMILES (left to right): O=C1/C=C\C2=CC=C(O)C=C2O1.CC(C)=CCC/C(C)=C/COP(=O)([O-])OP(=O)([O-])[O-]>>CC(C)=CCC/C(C)=C/CC1=C2OC(=O)C=CC2=CC=C1O.O=P([O-])([O-])OP(=O)([O-])O
Status: approved, chemically balanced.
Cross-references: MetaCyc RXN-18495; KEGG R11602

Enzymes curated in Swiss-Prot (2 proteins, 1 organisms):
- Citrus limon (Lemon) (Citrus medica var. limon): ClPT1, Coumarin 8-geranyltransferase 1, chloroplastic (A0A077K8G3; experimental; PMID:25077796); Cl-PT1b, Coumarin 8-geranyltransferase 1b, chloroplastic (A0A077K9K6; experimental; PMID:25077796)

Literature: PMID:25077796
